RELA interactome
RELA is sufficient to mediate interleukin-1 repression of androgen receptor expression and activity in an LNCaP disease progression model. Shayna E. Thomas-Jardin, et al. Prostate. ;80(2):133-145. PMC7000272, F1

RELA interactome. Upstream regulator analysis of IPA identified RELA as one of the most activated transcription factors (activation z score = 5.58). Here we show selected interactome of RELA which has significant overlap (P value: 1.6E−11) with our gene set (GSE105088) of IL-1-induced genes in LNCaP. A complete list of proteins in this RELA interactome can be found in . Red color indicates the gene encoding the protein was significantly upregulated (IL-1-induced) in our gene set and green color indicates downregulation (IL-1-inhibited). Orange color indicates predicted activation consistent with knowledge base and blue color indicates predicted inhibition, yellow color indicated inconsistent findings between our data and the knowledge base. Solid arrow indicates direct relationship and dotted line indicates indirect relationship. IPA knowledge base predicts that RELA activates AR expression in IL-1-treated cells which is inconsistent (yellow arrow) with our gene expression data (GSE105088). IL, interleukin; IPA, ingenuity pathway analysis [Color figure can be viewed at wileyonlinelibrary.com]

Automatic matches of the figure's words to Homo sapiens gene names (unchecked): VEGFA, CXCL8, NOTCH3, SQSTM1, NOD2, SOD2, NOX1, BCL2, RELB, ELF3, CTNNB1, RELA, SOX9, NFKB2, HIF1A, NFKB1, AR, CASP8, TWIST1, BCL3, E2F1, PLK1, CYLD, FOXO3
Automatic matches of the figure's words to Mus musculus gene names (unchecked): Vegfa, Notch3, Sqstm1, Nod2, Sod2, Nox1, Bcl2, Relb, Elf3, Ctnnb1, Rela, Sox9, Nfkb2, Hif1a, Nfkb1, Ar, Casp8, Twist1, Bcl3, E2f1, Plk1, Cyld, Foxo3
